MNXR165129: reaction in the MetaNetX namespace

Reaction: diphosphate + AMP + a phenylalkanoyl-CoA = ATP + CoA + a phenylalkanoate
Not balanced or not checked.
EC numbers: 6.2.1

The same reaction in each source database:
- MetaCyc RXN-20889: a phenylalkanoate + ATP + coenzyme A => a phenylalkanoyl-CoA + AMP + diphosphate
